MNXR152195: murein D,D-carboxypeptidase (murein5px4px4p) (periplasm)

Reaction: D-alanine (MNXM1105731) + three disacharide linked murein units (tetrapeptide crosslinked tetrapeptide (A2pm->D-ala) & tetrapeptide corsslinked tetrapeptide (A2pm->D-ala)) (middle of chain) (MNXM730139) = three disacharide linked murein units (pentapeptide crosslinked tetrapeptide (A2pm->D-ala) tetrapeptide corsslinked tetrapeptide (A2pm->D-ala)) (middle of chain) (MNXM87121) + H2O (WATER)
Not balanced or not checked.
Compounds:
- D-alanine (MNXM1105731; chebi:57416), C3H7NO2, charge 0, SMILES C[C@@H]([NH3+])C(=O)[O-]
- three disacharide linked murein units (tetrapeptide crosslinked tetrapeptide (A2pm->D-ala) & tetrapeptide corsslinked tetrapeptide (A2pm->D-ala)) (middle of chain) (MNXM730139; seedM:cpd15508)
- three disacharide linked murein units (pentapeptide crosslinked tetrapeptide (A2pm->D-ala) tetrapeptide corsslinked tetrapeptide (A2pm->D-ala)) (middle of chain) (MNXM87121; metacycM:CPD0-2296), C114H178N22O59, charge 0, SMILES CC(=O)NC1=COC(CO)C2OC3OC(CO)C(OC4OC(CO)C5OC6OC(CO)C(OC7OC(CO)C(OC8OC(CO)C(O)C(O)C8NC(C)=O)C(OC(C)C(=O)NC(C)C(=O)NC(CCC(=O)O)C(=O)NC(CCCC(N)C(=O)O)C(=O)NC(C)C(=O)NC(C(=O)O)CCCC(NC(=O)C(CCC(=O)O)NC(=O)C(C)NC(=O)C(C)OC5C4NC(C)=O)C(=O)NC(C)C(=O)NC(C(=O)O)CCCC(C(=O)NC(C)C(=O)NC(C)C(=O)O)NC(=O)C(CCC(=O)O)NC(=O)C(C)NC(=O)C(C)OC12)C7NC(C)=O)C(O)C6NC(C)=O)C(O)C3NC(C)=O
- H2O (WATER; mnx:WATER), H2O, charge 0, SMILES [H]O[H]
EC numbers: 3.4.16.4 (serine-type D-Ala-D-Ala carboxypeptidase)

The same reaction in each source database:
- ModelSEED rxn08891 (murein D,D-carboxypeptidase (murein5px4px4p) (periplasm); MDDCP2pp; murein D,D-carboxypeptidase (murein5px4px4p)): H2O + three disacharide linked murein units (pentapeptide crosslinked tetrapeptide (A2pm->D-ala) tetrapeptide corsslinked tetrapeptide (A2pm->D-ala)) (middle of chain) = D-Alanine + three disacharide linked murein units (tetrapeptide crosslinked tetrapeptide (A2pm->D-ala) & tetrapeptide corsslinked tetrapeptide (A2pm->D-ala)) (middle of chain)
